Reaction: Extracellular lipopolysaccharide group O:2 with a long O antigen polysaccharide + undecaprenyl diphosphate = Periplasmic O antigen group O:2 polysaccharide with a long chain length (25 repeat units) + Core oligosaccharide lipid A
Not balanced or not checked.

The same reaction in each source database:
- BiGG: H+ + Undecaprenyl diphosphate + Extracellular lipopolysaccharide group O:2 with a long O antigen polysaccharide = Core oligosaccharide lipid A + Periplasmic O antigen group O:2 polysaccharide with a long chain length (25 repeat units)

Names: Long O-antigen consisting of 25 repeat units group O:2 to lipopolysaccharide ligase

Source identifiers: BiGG OA2LL
MetaNetX MNXR159892
